Glucosamine-6-phosphate isomerase 1 (GNPDA1, UniProt P46926)

Organism: Homo sapiens
EC: 3.5.99.6
Copies in the complex: 6

Function:
Seems to trigger calcium oscillations in mammalian eggs. These oscillations serve as the essential trigger for egg activation and early development of the embryo (By similarity).

Reactions catalysed:
Glucosamine 6-phosphate + Water => Fructose 6-phosphate + Ammonia